# Astrocytic brain tumors
Organism: Homo sapiens
Source: UniProt tissue, tissue

Members (4):
- SLITRK1, SLITRK2, SLITRK3, SLITRK4